PdxR3 regulon
Brevibacterium linens BL2, RegPrecise 3

Biological process: Pyridoxine/pyridoxal homeostasis
Regulator family: GntR/MocR
Regulator locus tag: BlinB01002592
Regulog: PdxR3 - Micrococcineae
Regulator type: Transcription factor
Size: 1 genes in 1 operons
Method: comparative genomics reconstruction; positions are relative to the first gene's start codon

Regulated operons:
Operon COG2364
  Site: ACGACCACTTT-(4)-CAATTGGACCT-(7)-AAGACCAGTTC at -89 (score 11.8)
  COG2364 (BlinB01002591): predicted membrane protein
